Caption: Diagram showing signal pathways for EGFR transactivation in response to 3 mM NH4Cl. Ammonium acts on the Na,K-ATPase to activate both its activity and Na,K-ATPase/ouabain signalling. The latter proceeds via Src to the EGF receptor (EGFR). We have previously shown that this occurs via MEK and therefore probably also via Ras and Raf [70]. We now have shown that also AKT needs to be activated upstream of ERK, but where this occurs in relation to Ras and Raf is not known with certainty. We have also previously shown that ERK phosphorylation can lead to NKCC1 activation, but not determined the intermediate steps [47]. The swelling caused by 3 mM ammonium is delayed, beginning after 12 hr, a delay caused by the requirement for ROS and its action on NKCC1. Since we have shown that ROS does not operate directly via the EGF receptor it is suggested that ouabain-mediated ROS stimulation, confirmed in the present study, in a feed-forward reaction re-inforces the effect of ouabain, as suggested by Liu et al. [46]. Literature evidence suggests that higher concentrations of ammonium may also act directly on NKCC1. Such concentrations are generally not encountered in hepatic encephalopathy, but occur in other hypeammonemic conditions.From Dai et al. [13].
Paper: Ammonium Activates Ouabain-Activated Signalling Pathway in Astrocytes: Therapeutic Potential of Ouabain Antagonist. Dan Song, et al. Curr Neuropharmacol. 2014 Jul;12(4):334-341. PMC4207073, F1
Pathway figure: Diagram  showing signal pathways for EGFR transactivation in response to 3 mM NH4Cl
